SK&F 91488
Cavia porcellus, Comparative Toxicogenomics Database, MeSH C024535

SK&F 91488 results in decreased activity of protein:
- HNMT (PMID 11445272)
